Equation: [(1->4)-alpha-D-galacturonosyl](n) + H2O = alpha-D-galacturonosyl-(1->4)-D-galacturonate + [(1->4)-alpha-D-galacturonosyl](n-2)
Left side:
- [(1->4)-alpha-D-galacturonosyl](n): POLYMER:14570; formula H2O(C6H7O6)n, charge (0)(-1)n; polymer of CHEBI:140523
- H2O [water]: CHEBI:15377; formula H2O, charge 0; SMILES O
Right side:
- alpha-D-galacturonosyl-(1->4)-D-galacturonate [α-D-galacturonosyl-(1→4)-D-galacturonate(2−)]: CHEBI:141004; formula C12H16O13, charge -2; SMILES O=C([O-])[C@H]1O[C@H](O[C@@H]2[C@H](O)[C@@H](O)C(O)O[C@@H]2C(=O)[O-])[C@H](O)[C@@H](O)[C@H]1O
- [(1->4)-alpha-D-galacturonosyl](n-2): POLYMER:14734; formula H2O(C6H7O6)n-2, charge (0)(-1)n-2; polymer of CHEBI:140523
Status: approved, chemically balanced.

Enzymes curated in Swiss-Prot (1 proteins, 1 organisms):
- Dickeya chrysanthemi (Pectobacterium chrysanthemi) (Erwinia chrysanthemi): pehX (P15922; experimental; PMID:2168372)

Literature: PMID:2168372, PMID:5661621

Enzyme classification: EC 3.2.1.82, exo-poly-alpha-digalacturonosidase
Gene Ontology function: GO:0033917 exo-poly-alpha-galacturonosidase activity
Cross-references: MetaCyc 3.2.1.82-RXN
Rhea entry RHEA:56232.
